Relations of Homo sapiens DKKL1 in Comparative Toxicogenomics Database, through Pathway Commons

DKKL1 is affected by Arsenic [PMID 24675094]; N(alpha)-methyl-L-tryptophan [PMID 31054353]; benzo[a]pyrene [PMID 22316170]; cisplatin [PMID 27392435]; clorgyline [PMID 19691856]; ethylparaben [PMID 37690743]; fenfluramine [PMID 22140631]; silicon dioxide [PMID 25895662]; sunitinib [PMID 31533062]; valproic acid [PMID 23179753].